# Acute myeloid leukemia
KEGG disease H00003
Category: Cancer

Acute myeloid leukemia (AML) is a disease that is characterized by uncontrolled proliferation of clonal neoplastic cells and accumulation in the bone marrow of blasts with an impaired differentiation program. AML accounts for approximately 80% of all adult leukemias and remains the most common cause of leukemia death. Two major types of genetic events have been described that are crucial for leukemic transformation. A proposed necessary first event is disordered cell growth and upregulation of cell survival genes. The most common of these activating events were observed in the RTK Flt3, in N-Ras and K-Ras, in Kit, and sporadically in other RTKs. Alterations in myeloid transcription factors governing hematopoietic differentiation provide second necessary event for leukemogenesis. Transcription factor fusion proteins such as PML-RARalpha (in Acute promyelocytic leukemia, a subtype of AML), AML-ETO or PLZF-RARalpha block myeloid cell differentiation by repressing target genes. In other cases, the transcription factors themselves are mutated.

## Genes
- PML-RARalpha (translocation) (PML nuclear body scaffold)
- AML1-ETO (translocation) (RUNX family transcription factor 1)
- PLZF-RARalpha (translocation) (zinc finger and BTB domain containing 16)
- FLT3 (fms related receptor tyrosine kinase 3)
- KIT (KIT proto-oncogene, receptor tyrosine kinase)
- NRAS (NRAS proto-oncogene, GTPase)
- KRAS (KRAS proto-oncogene, GTPase)
- AML1 (RUNX family transcription factor 1)
- CEBPA (CCAAT enhancer binding protein alpha)
- CBFB (core-binding factor subunit beta)
- CHIC2 (cysteine rich hydrophobic domain 2)
- DNMT3A (DNA methyltransferase 3 alpha)
- ETV6 (ETS variant transcription factor 6)
- GATA2 (GATA binding protein 2)
- JAK2 (Janus kinase 2)
- LPP (LIM domain containing preferred translocation partner in lipoma)
- MLLT10 (MLLT10 histone lysine methyltransferase DOT1L cofactor)
- NPM1 (nucleophosmin 1)
- NUP214 (nucleoporin 214)
- PICALM (phosphatidylinositol binding clathrin assembly protein)
- SH3GL1 (SH3 domain containing GRB2 like 1, endophilin A2)
- TERT (telomerase reverse transcriptase)

## Networks
- Acute myeloid leukemia (nt06275)
- PI3K signaling (nt06530)
- Efferocytosis (nt06535)

## Drugs
- Cyclophosphamide
- Treosulfan
- Thioguanine
- Cytarabine
- Doxorubicin hydrochloride
- Daunorubicin hydrochloride
- Idarubicin hydrochloride
- Mitoxantrone hydrochloride
- Midostaurin (FLT3 mutation positive)
- Quizartinib dihydrochloride (FLT3 internal tandem duplication)
- Gilteritinib fumarate (FLT3 mutation positive)
- Gemtuzumab ozogamicin (CD33 positive)
- Glasdegib maleate
- Enasidenib mesylate (IDH2 mutation positive)
- Ivosidenib (susceptible IDH1 mutation)
- Olutasidenib (susceptible IDH1 mutation)
- Venetoclax
- Revumenib citrate (with a NPM1 mutation)
- Daunorubicin and cytarabine
- Sargramostim
- Enocitabine
- Ziftomenib (with NPM1 mutaion)

## Disease pathway maps
- Acute myeloid leukemia (hsa05221)

## Subgroups
- Acute promyelocytic leukemia

## Classification
- Human diseases in ICD-11 classification > 02 Neoplasms > Neoplasms of haematopoietic or lymphoid tissues > 2A60  Acute myeloid leukaemias and related precursor neoplasms
- Pathway-based classification of diseases > Signal transduction > nt06526  MAPK signaling
- Pathway-based classification of diseases > Signal transduction > nt06530  PI3K signaling
- Pathway-based classification of diseases > Cellular processes > nt06535  Efferocytosis
- Tumor markers [br08442.html]
- Cancer-associated carbohydrates [br08441.html]

## Cross-references
- ICD-11: 2A60
- MeSH: D015470
- OMIM: 601626

## References
- Lowenberg B et al. Acute myeloid leukemia. N Engl J Med 341:1051-62 (1999) doi:10.1056/NEJM199909303411407
- Steffen B et al. The molecular pathogenesis of acute myeloid leukemia. Crit Rev Oncol Hematol 56:195-221 (2005) doi:10.1016/j.critrevonc.2004.10.012
- Kelly LM and Gilliland DG. Genetics of myeloid leukemias. Annu Rev Genomics Hum Genet 3:179-98 (2002) doi:10.1146/annurev.genom.3.032802.115046
- de The H et al. The PML-RAR alpha fusion mRNA generated by the t(15;17) translocation in acute promyelocytic leukemia encodes a functionally altered RAR. Cell 66:675-84 (1991) PMID:1652369 [PML-RARalpha translocation]
- Erickson P et al. Identification of breakpoints in t(8;21) acute myelogenous leukemia and isolation of a fusion transcript, AML1/ETO, with similarity to Drosophila segmentation gene, runt. Blood 80:1825-31 (1992) PMID:1391946 [AML1-ETO translocation]
- Dong S et al. Amino-terminal protein-protein interaction motif (POZ-domain) is responsible for activities of the promyelocytic leukemia zinc finger-retinoic acid receptor-alpha fusion protein. Proc Natl Acad Sci U S A 93:3624-9 (1996) PMID:8622986 [PLZF-RARalpha translocation]
- Kiyoi H and Naoe T. Biology, clinical relevance, and molecularly targeted therapy in acute leukemia with FLT3 mutation. Int J Hematol 83:301-8 (2006) PMID:16757428 [FLT3]
- Beghini A et al. c-kit activating mutations and mast cell proliferation in human leukemia. Blood 92:701-2 (1998) PMID:9657776 [KIT]
- Ley TJ et al. Genomic and epigenomic landscapes of adult de novo acute myeloid leukemia. N Engl J Med 368:2059-74 (2013) PMID:23634996 [NRAS]
- Bollag G et al. Biochemical characterization of a novel KRAS insertion mutation from a human leukemia. J Biol Chem 271:32491-4 (1996) PMID:8955068 [KRAS]
- Osato M et al. Biallelic and heterozygous point mutations in the runt domain of the AML1/PEBP2alphaB gene associated with myeloblastic leukemias. PMID:10068652 [AML1]
- Smith ML et al. Mutation of CEBPA in familial acute myeloid leukemia. N Engl J Med 351:2403-7 (2004) PMID:15575056 [CEBPA]
- Illendula A et al. Chemical biology. A small-molecule inhibitor of the aberrant transcription factor CBFbeta-SMMHC delays leukemia in mice. Science 347:779-84 (2015) PMID:25678665 [CBFB]
- Cools J et al. Fusion of a novel gene, BTL, to ETV6 in acute myeloid leukemias with a t(4;12)(q11-q12;p13). Blood 94:1820-4 (1999) PMID:10477709 [CHIC2]
- Ley TJ et al. DNMT3A mutations in acute myeloid leukemia. N Engl J Med 363:2424-33 (2010) PMID:21067377 [DNMT3A]
- Zhang MY et al. Germline ETV6 mutations in familial thrombocytopenia and hematologic malignancy. Nat Genet 47:180-5 (2015) PMID:25581430 [ETV6]
- Hahn CN et al. Heritable GATA2 mutations associated with familial myelodysplastic syndrome and acute myeloid leukemia. Nat Genet 43:1012-7 (2011) PMID:21892162 [GATA2]
- Lee JW et al. The JAK2 V617F mutation in de novo acute myelogenous leukemias. Oncogene 25:1434-6 (2006) PMID:16247455 [JAK2]
- Daheron L et al. Human LPP gene is fused to MLL in a secondary acute leukemia with a t(3;11) (q28;q23). Genes Chromosomes Cancer 31:382-9 (2001) PMID:11433529 [LPP]
- Tanabe S et al. AF10 is split by MLL and HEAB, a human homolog to a putative Caenorhabditis elegans ATP/GTP-binding protein in an invins(10;11)(p12;q23q12). Blood 88:3535-45 (1996) PMID:8896421 [MLLT10]
- Garzon R et al. Distinctive microRNA signature of acute myeloid leukemia bearing cytoplasmic mutated nucleophosmin. Proc Natl Acad Sci U S A 105:3945-50 (2008) PMID:18308931 [NPM1]
- von Lindern M et al. The (6;9) chromosome translocation, associated with a specific subtype of acute nonlymphocytic leukemia, leads to aberrant transcription of a target gene on 9q34. Mol Cell Biol 10:4016-26 (1990) PMID:2370860 [NUP214]
- Carlson KM et al. Identification and molecular characterization of CALM/AF10fusion products in T cell acute lymphoblastic leukemia and acute myeloid leukemia. Leukemia 14:100-4 (2000) PMID:10637483 [PICALM]
- So CW et al. EEN encodes for a member of a new family of proteins containing an Src homology 3 domain and is the third gene located on chromosome 19p13 that fuses to MLL in human leukemia. Proc Natl Acad Sci U S A 94:2563-8 (1997) PMID:9122235 [SH3GL1]
- Calado RT et al. Constitutional hypomorphic telomerase mutations in patients with acute myeloid leukemia. Proc Natl Acad Sci U S A 106:1187-92 (2009) PMID:19147845 [TERT]
